Organism: Mus musculus

Ligands in cell-cell communication lists:
1. Adm (Pro-adrenomedullin): listed by OmniPath ligrecextra; stimulation; PMID 7592696

Receptor: G3X9R9